RS194B
Homo sapiens, Comparative Toxicogenomics Database, MeSH C572498

Interactions in context:
- RS194B analog inhibits the reaction [cyclohexyl methylphosphonofluoridate binds to and results in decreased activity of ACHE protein] (PMID 22975155)
- RS194B analog inhibits the reaction [Paraoxon binds to and results in decreased activity of ACHE protein] (PMID 22975155)
- RS194B analog inhibits the reaction [Sarin binds to and results in decreased activity of ACHE protein] (PMID 22975155)
- RS194B analog inhibits the reaction [VX-agent binds to and results in decreased activity of ACHE protein] (PMID 22975155)
- RS194B inhibits the reaction [cyclohexyl methylphosphonofluoridate binds to and results in decreased activity of ACHE protein] (PMID 22975155)
- RS194B inhibits the reaction [ethylparaoxon results in decreased activity of ACHE protein] (PMID 28693885)
- RS194B inhibits the reaction [Paraoxon binds to and results in decreased activity of ACHE protein] (PMID 22975155)
- RS194B inhibits the reaction [Sarin analog results in decreased activity of ACHE protein] (PMID 28693885)
- RS194B inhibits the reaction [Sarin binds to and results in decreased activity of ACHE protein] (PMID 22975155)
- RS194B inhibits the reaction [tabun binds to and results in decreased activity of ACHE protein] (PMID 22975155)
- RS194B inhibits the reaction [tabun results in decreased activity of ACHE protein] (PMID 22960624)
- RS194B inhibits the reaction [tabun results in decreased activity of ACHE protein mutant form] (PMID 22960624)
- RS194B inhibits the reaction [VX-agent binds to and results in decreased activity of ACHE protein] (PMID 22975155)
- RS194B inhibits the reaction [tabun results in decreased activity of BCHE protein] (PMID 22960624)
